Curated chemical-gene interactions, Comparative Toxicogenomics Database
Organism: organism not stated

Effects on cell and tissue processes:
- the compound results in increased positive regulation of removal of superoxide radicals (PMID 26141518)

Compound: arctigenin (MeSH C071942)
